pseudouridine degradation

Organisms with evidence: Agrobacterium tumefaciens, Escherichia coli UTI89, Tetrahymena pyriformis, Thermotoga maritima
Source: MetaCyc

Steps:
1. pseudouridine + ATP => H+ + pseudouridine 5'-phosphate + ADP (EC 2.7.1.83; PSEUDOURIDINE-KINASE-RXN)
   enzyme: pseudouridine kinase [Escherichia coli], encoded by yeiC (Q1R9Q6); activated by Mg2+ (allosteric)
2. H2O + pseudouridine 5'-phosphate <=> D-ribofuranose 5-phosphate + uracil (EC 4.2.1.70; RXN0-5398)
   enzyme: pseudouridine-5'-phosphate glycosidase [Escherichia coli], encoded by psuG (b2165); cofactors: Mn2+
   enzyme: pseudouridine-5'-phosphate glycosidase [Escherichia coli], encoded by yeiN (Q1R9Q7)

Genes (3): yeiC, psuG, yeiN

Identifier: PWY-6019
Pathway class: Purine Nucleotide Degradation
Expected taxonomic range: Eukaryota; Bacteria
References: PMID 4882030, 4912525, 11720289, 12581659, 9425056, 18591240, 10428788, 4334133

Summary:
A bewildering number of post-transcriptional modifications are introduced into cellular RNAs by different enzymes [PMID 12581659]. The most abundant post-transcriptional nucleobase modification in cellular RNAs is the isomerization of uridine to pseudouridine, which is carried out by the enzyme pseudouridine synthase in a reaction that does not require any cofactors. In pseudouridine uracil is bound to the to ribose through C5 rather than through N1 as is the case for uridine. The synthase severs the normal glycosidic C-N bond of uridine, flips the uracil moiety along its N3-C6 axis, and forms a glycosidic C-C bond with C5. Pseudouridine is one of few molecules that have a glycosidic C-C bond.

Pseudouridine synthases belong to four different families, which are represented in Escherichia coli by the truA, truB, rluA and rsuA. The only sequence element that is absolutely conserved among the four families of enzymes is a catalytic aspartic acid [PMID 9425056, 11720289, 10428788].

Pseudouridylation is found in organisms from all kingdoms. Mammalian rRNA contains about 100 pseudouridines per ribosome, and tRNAs contain an average of 3 - 4 pseudouridines. While many eukaryotes possess the ability to degrade pseudouridine, mammals appear to have lost this ability, and pseudouridine is excreted in their urine.

Pseudouridine has been shown to serve as a source of uracil for a strain of Escherichia coli that is deficient in pyrimidine synthesis [PMID 4882030]. It was shown that pseudouridine was first phosphorylated by a kinase to pseudouridine 5'-phosphate [PMID 4334133], followed by hydrolysis to D-ribose 5-phosphate and uracil [PMID 4912525]. The genes encoding these two enzymes have been discovered in Escherichia coli UTI89, a uropathogenic strain [PMID 18591240]. The genes were cloned, and the enzymes were purified and characterized, conforming the proposed function.

Similar genes were found in the genomes of many bacteria and almost all eukaryotes [PMID 18591240].
